Scopolamine (cpd01274) in ModelSEED biochemistry

formula C17H21NO4, charge 0, mass 303.0; SMILES CN1[C@@H]2C[C@@H](OC(=O)[C@H](CO)c3ccccc3)C[C@H]1[C@@H]1O[C@@H]12; InChIKey STECJAGHUSJQJN-FWXGHANASA-N

Synonyms: (-)-Hyoscine; (-)-hyoscine; (-)-scopolamine; (1R,2R,4S,5S,7S)-9-methyl-3-oxa-9-azatricyclo[3.3.1.0(2,4)]non-7-yl (2S)-3-hydroxy-2-phenylpropanoate; (1R,2R,4S,5S,7s)-9-methyl-3-oxa-9-azatricyclo[3.3.1.02,4]nonan-7-yl (2S)-3-hydroxy-2-phenylpropanoate; (1S,3S,5R,6R,7S)-6,7-epoxytropan-3-yl (2S)-3-hydroxy-2-phenylpropanoate; 6,7-Epoxytropine tropate; 6-beta,7-beta-Epoxy-3-alpha-tropanyl S-(-)-tropate

KEGG C01851; MetaCyc SCOPOLAMINE; ChEBI 16794

Formed in:
- O2 + 2-Oxoglutarate + (6S)-Hydroxyhyoscyamine => H2O + CO2 + Succinate + H+ + Scopolamine (rxn02654, EC 1.14.11.14, 1.14.20.13)
- O2 + 2-Oxoglutarate + Anisodamine => H2O + CO2 + Succinate + H+ + Scopolamine (rxn15422, EC 1.14.11.14)
- O2 + 2-Oxoglutarate + (6S)-6-hydroxyhyoscyamine => H2O + CO2 + Succinate + H+ + Scopolamine (rxn48786)